KB R8301
Homo sapiens, Comparative Toxicogenomics Database, MeSH C423012

Interactions in context:
- KB R8301 inhibits the reaction [Hydrogen Peroxide results in increased expression of TNFRSF1A protein] (PMID 9870925)
- KB R8301 inhibits the reaction [Tetradecanoylphorbol Acetate results in increased expression of TNFRSF1A protein] (PMID 9870925)
